# NETO1
Organism: Homo sapiens
Identifier: Q8TDF5
Protein name: Neuropilin and tolloid-like protein 1

Regulation collected from pathway and interaction resources:
1. FOXP3 (Forkhead box protein P3) regulates transcription of NETO1 [HTRIdb; PMID 20554955]
2. GATA3 (Trans-acting T-cell-specific transcription factor GATA-3) induces transcription of NETO1 [DoRothEA-A, HTRI, HTRIdb, PAZAR, DoRothEA confidence A; PMID 19559773]

Intercellular roles and location: cell surface, extracellular, intracellular, plasma membrane, plasma membrane transmembrane, receptor, secreted, transmembrane, transmembrane predicted